Pathway figure: Altered protein secretion in Batten disease
Paper: Altered protein secretion in Batten disease. Robert J. Huber. Dis Model Mech. 2021 Dec 1;14(12):dmm049152. PMC8669491, F3
Text mining of the figure suggests these Homo sapiens genes: CTSD, CLN3, CTSB, CTSA, TPP1

Caption: Protein secretion regulated by Cln3 in D. discoideum. Cln3 localizes to the late endosome/lysosome, together with Tpp1F and CtsD. Tpp1F also localizes to the ER and Golgi complex, and binds GPHR. For secretion via the conventional pathway, proteins are transported via the ER and Golgi complex, where they are packaged into vesicles prior to secretion. The alternative unconventional pathway involves GRASP and the CV system. Cln3 localizes to both the Golgi complex and CV system to regulate protein secretion via these pathways. Loss of cln3 increases the secretion of AprA and CfaD during growth, and Tpp1F, Cln5, CtsD, CprD, CprE, CprF, CprG, CtsB, NagB, and CadA during aggregation. Loss of cln3 decreases the secretion of CmfA during growth, and CprA and CprB during aggregation. Loss of cln3 increases the extracellular activity of beta-glucosidase, alpha-mannosidase, Nag, Tpp1, and CtsD during aggregation. Cpr, cysteine proteinase; GPHR, Golgi pH regulator (officially known as Gpr89); GRASP, Golgi reassembly-stacking protein (officially known as GrpA); N-Glyc, N-glycosylation; Tpp1F, tripeptidyl peptidase 1F.
